Type: synthetic organic

Targets:
baculoviral IAP repeat containing 2 [BIRC2] (inhibitor, inhibition; pKd 6.3-7.5; human; PMID 18022362)
X-linked inhibitor of apoptosis [XIAP] (inhibitor, inhibition, selective; pKd 8.9; human; PMID 18022362)

Ligand: BV-6